beta-Alanine (cpd00085) in ModelSEED biochemistry

formula C3H7NO2, charge 0, mass 89.0; SMILES [NH3+]CCC(=O)[O-]; InChIKey UCMIRNVEIXFBKS-UHFFFAOYSA-N

Synonyms: 3-Aminopropanoate; 3-Aminopropionic acid; 3-aminopropanoate; 3-aminopropanoic acid; 3-ammoniopropanoate; 3-azaniumylpropanoate

KEGG C00099; MetaCyc B-ALANINE; ChEBI 57966; BiGG ala_B

Formed in:
- L-Aspartate + H+ => CO2 + beta-Alanine (rxn00346, EC 4.1.1.11, 4.1.1.15)
- H2O + NAD + 3-Aminopropanal => NADH + 2 H+ + beta-Alanine (rxn00653, EC 1.2.1.-, 1.2.1.19)
- H2O + 2 H+ + 3-Ureidopropanoate => CO2 + NH3 + beta-Alanine (rxn00654, EC 3.5.1.6)
- H2O + NAD + beta-Alanopine <=> NADH + Pyruvate + H+ + beta-Alanine (rxn00655, EC 1.5.1.26)
- L-Alanine + 3-Oxopropanoate <=> Pyruvate + beta-Alanine (rxn00656, EC 2.6.1.18)
- H2O + N-Acetyl-beta-alanine <=> Acetate + beta-Alanine (rxn00658, EC 3.5.1.21)
- H2O + beta-Alanyl-L-lysine <=> L-Lysine + beta-Alanine (rxn00660, EC 3.4.13.4)
- H2O + 3-Guanidinopropanoate => Urea + beta-Alanine (rxn00662, EC 3.5.3.17)
- H2O + beta-Alanyl-CoA => CoA + H+ + beta-Alanine (rxn00663)
- 3-Aminopropiononitrile => beta-Alanine (rxn00666)
- H2O + Carnosine <=> beta-Alanine + L-Histidine (rxn00865, EC 3.4.13.18, 3.4.13.20)
- H2O + PAN <=> beta-Alanine + Pantoate (rxn01792, EC 3.5.1.22)
- H2O + Anserine <=> beta-Alanine + 1-Methylhistidine (rxn02353, EC 3.4.13.20, 3.4.13.5)
- H2O + beta-Alanyl-L-arginine <=> L-Arginine + beta-Alanine (rxn02766, EC 3.4.13.4)
- H+ [outside] + beta-Alanine [outside] <=> H+ [inside] + beta-Alanine [inside] (rxn05495)
- beta-Alanine [inside] <=> beta-Alanine [outside] (rxn08175)
- H2O + L-Carnosine <=> beta-Alanine + L-Histidine (rxn10579)
- H2O + NAD + 3-aminopropanaldehyde <=> NADH + H+ + beta-Alanine (rxn13795)
- 2 H2O + 3-Aminopropiononitrile => NH3 + beta-Alanine (rxn14106)
- H2O + beta-Alanyl-L-arginine <=> beta-Alanine + D-Arginine (rxn15437, EC 3.4.13.4)
- H2O + beta-Alaninamide => NH3 + beta-Alanine (rxn16491, EC 3.5.1.100)
- H2O + 3-Aminopropanal + NAD-P-OR-NOP <=> 2 H+ + beta-Alanine + NADH-P-OR-NOP (rxn24151, EC 1.2.1.3)
- H2O + NADP + 3-Aminopropanal => NADPH + 2 H+ + beta-Alanine (rxn24152, EC 1.2.1.3)
- 3-Ureidopropanoate => CO2 + NH3 + beta-Alanine (rxn30622)
- NAD + 3-Aminopropanal => NADH + beta-Alanine (rxn30868)
- NADP + 3-Aminopropanal => NADPH + beta-Alanine (rxn30869)
- H2O + beta-Alanyl-L-arginine <=> beta-Alanine + Amino acid(Arg-) (rxn39435)
- H2O + beta-alanyl-L-ornithine <=> Ornithine + beta-Alanine (rxn54692)
Consumed in:
- 2-Oxoglutarate + beta-Alanine <=> L-Glutamate + 3-Oxopropanoate (rxn00657, EC 2.6.1.19, 2.6.1.55)
- ATP + L-Lysine + beta-Alanine <=> PPi + AMP + H+ + beta-Alanyl-L-lysine (rxn00659, EC 6.3.2.11)
- ATP + L-Arginine + beta-Alanine <=> PPi + AMP + H+ + beta-Alanyl-L-arginine (rxn00661, EC 6.3.2.11)
- beta-Alanine => Quinolinate (rxn00664)
- beta-Alanine <=> beta-Nitropropanoate (rxn00665)
- ATP + beta-Alanine + L-Histidine <=> PPi + AMP + H+ + Carnosine (rxn00864, EC 6.3.2.11)
- ATP + beta-Alanine + Pantoate <=> PPi + AMP + H+ + PAN (rxn01791, EC 6.3.2.1)
- ATP + beta-Alanine + gamma-Glutamylcysteine <=> ADP + Phosphate + H+ + gamma-L-Glutamyl-L-cysteinyl-beta-alanine (rxn01979, EC 6.3.2.23)
- ATP + beta-Alanine + 1-Methylhistidine <=> PPi + AMP + H+ + Anserine (rxn02352, EC 6.3.2.11)
- beta-Alanine => beta-Alanyl-CoA (rxn14349, EC 2.8.3.-)
- ATP + beta-Alanine + (R)-4-Phosphopantoate <=> PPi + AMP + H+ + 4-phosphopantothenate (rxn16218, EC 6.3.2.36)
- ATP + beta-Alanine + L-Histidine <=> ADP + Phosphate + H+ + Carnosine (rxn19261, EC 6.3.2.11)
- beta-Alanine + (R)-Pantolactone <=> H+ + PAN (rxn24153, EC 6.3.2.-)
- S-Adenosyl-L-methionine + beta-Alanine <=> S-Adenosyl-homocysteine + H+ + N-methyl-beta-alanine (rxn24162, EC 2.1.1.49)
- ATP + L-Lysine + beta-Alanine <=> ADP + Phosphate + H+ + beta-Alanyl-L-lysine (rxn39275)
- ATP + L-Arginine + beta-Alanine <=> ADP + Phosphate + H+ + beta-Alanyl-L-arginine (rxn39276)
- beta-Alanine => 3-Nitropropanoate (rxn39277)
- ATP + beta-Alanine + 1-Methylhistidine <=> ADP + Phosphate + H+ + Anserine (rxn39388)
- ATP + beta-Alanine + Pantoate <=> ADP + Phosphate + H+ + PAN (rxn41113, EC 6.3.2.44)
- ATP + Ornithine + beta-Alanine <=> ADP + Phosphate + H+ + beta-alanyl-L-ornithine (rxn54689)